Pathway figure: Targeting the AnxA1/Fpr2/ALX pathway regulates neutrophil function, promoting thromboinflammation resolution in sickle cell disease
Paper: Targeting the AnxA1/Fpr2/ALX pathway regulates neutrophil function, promoting thromboinflammation resolution in sickle cell disease. Junaid Ansari, et al. Blood. 2021 Mar 18;137(11):1538-1549. PMC7976506, GA1
Text mining of the figure suggests these Homo sapiens genes: ELK3, EPHB1, SLC6A2, FPR2, HSH2D, PIK3CA, PIK3CB, PIK3CD, PIK3CG, PIK3R3, PIK3R4, PIK3R5, PIK3R6, PIK3R1, PIK3R2, HSPG2, PLCE1, PLCZ1, PLCB1, PLCB2, PLCB3, PLCB4, PLCD1, PLCD3, PLCD4, PLCG1, PLCG2, PRRT2, PRKCA, PRKCB, PRKCD, PRKCE, PRKCG, PRKCH, PRKCI, PRKCQ, PRKCZ, PRKD3, EPHB2, MAPK1, MAPK3, AKT1, AKT2, AKT3, ABL2, RERE, CAT, CRAT, GLYAT, LY86, BID, PADI4, CIT, DHDDS, ADCY6, ADCY2, ADCY7, ADCY8, ADCY3, ADCY5, POLR1D, ADCY9, ADCY4

Caption: Figure
